Reaction: H2O + dATP + Oxidized thioredoxin <-> ATP + Reduced thioredoxin (SABIO-RK)

Euglena gracilis: ribonucleoside-triphosphate reductase (EC 1.17.4.2), rnr (Q2PDF6). Source: Ribonucleotide reductase from Euglena gracilis. A 5'-deoxyadenoslycobalamin-dependent enzyme (PMID 4210502).
  - Reduced thioredoxin + ATP => H2O + dATP + Oxidized thioredoxin; pH 8.1, 37 °C; concentration(unknown compound) 0.4 mg/ml, concentration(ATP) 0 to 0.0009 M, Vmax 1.111e-06 mol s^-1 g^-1, Km(ATP) 0.00044 M
  - ATP + Reduced thioredoxin => H2O + dATP + Oxidized thioredoxin; inhibited by dTTP; rate law Inhibition; pH 8.1, 37 °C; Km(ATP) 0.00025 M, concentration(ATP) 0 to 0.0009 M, concentration(unknown compound) 0.4 mg/ml, Vmax 2.139e-07 mol s^-1 g^-1, concentration(dTTP) 2e-06 M
Lactobacillus leichmannii: ribonucleoside-triphosphate reductase (EC 1.17.4.2).
  - Reduced thioredoxin + ATP => H2O + dATP + Oxidized thioredoxin; rate law Michaelis-Menten; pH 7.5, 37 °C; Km(Coenzyme B12) 8.3e-06 M, concentration(ATP) 0.002 M
  - Reduced thioredoxin + ATP => dATP + Oxidized thioredoxin + H2O; rate law Activation; pH 7.5, 37 °C; concentration(ATP) 0.002 M, Km(Coenzyme B12) 3.6e-07 M, concentration(dGTP) 0.001 M
Lactobacillus leichmannii: ribonucleoside-triphosphate reductase (EC 1.17.4.2), rtpR (Q59490). Source: Solution structure, enzymatic, and non-enzymatic reactivity of 3-isoadenosylcobalamin, a structural isomer of coenzyme B12 with surprising coenzymic activity (PMID 14729309).
  - Reduced thioredoxin + ATP => H2O + Oxidized thioredoxin + dATP; activated by dGTP; cofactor Coenzyme B12; recombinant; pH 7.5, 37 °C; concentration(dGTP) 0.001 M, concentration(ATP) 0.002 M, concentration(unknown compound) 1e-07 to 5e-07 M, concentration(Reduced thioredoxin) 2e-05 M, Km(Coenzyme B12) 3.3e-07 M
  - Reduced thioredoxin + ATP => dATP + Oxidized thioredoxin + H2O; activated by dGTP; cofactor 3-Iso-5'-deoxyadenosylcobalamin; recombinant; pH 7.5, 37 °C; concentration(ATP) 0.002 M, concentration(Reduced thioredoxin) 2e-05 M, concentration(unknown compound) 1e-07 to 5e-07 M, concentration(dGTP) 0.001 M, Km(3-Iso-5'-deoxyadenosylcobalamin) 5.4e-07 M
  - ATP + Reduced thioredoxin => Oxidized thioredoxin + H2O + dATP; activated by dGTP; cofactor N7-Deaza-5'-deoxyadenosylcobalamin; recombinant; pH 7.5, 37 °C; concentration(ATP) 0.002 M, concentration(unknown compound) 1e-07 to 5e-07 M, concentration(dGTP) 0.001 M, Km(N7-Deaza-5'-deoxyadenosylcobalamin) 1.5e-05 M, concentration(Reduced thioredoxin) 2e-05 M
  - Reduced thioredoxin + ATP => dATP + Oxidized thioredoxin + H2O; activated by dGTP; cofactor N10-Deaza-5'-deoxyadenosylcobalamin; recombinant; pH 7.5, 37 °C; concentration(unknown compound) 1e-07 to 5e-07 M, concentration(Reduced thioredoxin) 2e-05 M, concentration(dGTP) 0.001 M, Km(N10-Deaza-5'-deoxyadenosylcobalamin) 1.6e-05 M, concentration(ATP) 0.002 M
  - Reduced thioredoxin + ATP => dATP + Oxidized thioredoxin + H2O; activated by dGTP; cofactor N10-Dimethyl-5'-deoxyadenosylcobalamin; recombinant; pH 7.5, 37 °C; concentration(ATP) 0.002 M, concentration(unknown compound) 1e-07 to 5e-07 M, concentration(dGTP) 0.001 M, concentration(Reduced thioredoxin) 2e-05 M, Km(N10-Dimethyl-5'-deoxyadenosylcobalamin) 5e-05 M
  - Reduced thioredoxin + ATP => dATP + H2O + Oxidized thioredoxin; activated by dGTP; cofactor N10-Methyl-5'-deoxyadenosylcobalamin; recombinant; pH 7.5, 37 °C; concentration(Reduced thioredoxin) 2e-05 M, concentration(ATP) 0.002 M, concentration(dGTP) 0.001 M, concentration(unknown compound) 1e-07 to 5e-07 M, Km(N10-Methyl-5'-deoxyadenosylcobalamin) 8.6e-05 M
  - ATP + Reduced thioredoxin => Oxidized thioredoxin + H2O + dATP; activated by dGTP; cofactor 2'-Deoxy-5'-deoxyadenosylcobalamin; recombinant; pH 7.5, 37 °C; concentration(ATP) 0.002 M, concentration(unknown compound) 1e-07 to 5e-07 M, concentration(Reduced thioredoxin) 2e-05 M, Km(2'-Deoxy-5'-deoxyadenosylcobalamin) 3e-05 M, concentration(dGTP) 0.001 M
  - Reduced thioredoxin + ATP => H2O + dATP + Oxidized thioredoxin; activated by dGTP; inhibited by N1-Methyl-5'-deoxyadenosylcobalamin; rate law Noncompetitive inhibition; recombinant; pH 7.5, 37 °C; concentration(ATP) 0.002 M, Ki(N1-Methyl-5'-deoxyadenosylcobalamin) 1.6e-05 M, concentration(unknown compound) 1e-07 to 5e-07 M, concentration(Reduced thioredoxin) 2e-05 M, concentration(dGTP) 0.001 M
Lactobacillus leichmannii: ribonucleoside-triphosphate reductase (EC 1.17.4.2), rtpR (Q59490). Source: Cobamides and ribonucleotide reduction. V. A kinetic study of the ribonucleoside triphosphate reductase of Lactobacillus leichmannii (PMID 4381877).
  - ATP + Reduced thioredoxin => dATP + Oxidized thioredoxin + H2O; cofactor Coenzyme B12; rate law Michaelis-Menten; pH 7.5, 37 °C; concentration(Coenzyme B12) 4e-05 M, concentration(ATP) 0.0004 to 0.004 M, Km(ATP) 0.0008 M
  - Reduced thioredoxin + ATP => Oxidized thioredoxin + H2O + dATP; activated by dGTP; cofactor Coenzyme B12; rate law Michaelis-Menten; pH 7.5, 37 °C; concentration(unknown compound) 0.032 mg/ml, concentration(Reduced thioredoxin) 1.3e-05 M, Km(ATP) 0.00022 M, concentration(Coenzyme B12) 4e-06 M, concentration(dGTP) 0.001 M
Lactococcus lactis subsp. cremoris: ribonucleoside-triphosphate reductase (EC 1.17.4.2), nrdD (Q9ZAX6). Source: The anaerobic (class III) ribonucleotide reductase from Lactococcus lactis. Catalytic properties and allosteric regulation of the pure enzyme system (PMID 10644700).
  - Oxidized thioredoxin + dATP + H2O => ATP + Reduced thioredoxin; activated by dGTP
  - H2O + dATP + Oxidized thioredoxin => ATP + Reduced thioredoxin; activated by ATP
Lactococcus lactis subsp. cremoris: ribonucleoside-triphosphate reductase (EC 1.17.4.2), nrdD (Q9ZAX6), Q9ZAX5, Q9ZAX5. Source: The anaerobic (class III) ribonucleotide reductase from Lactococcus lactis. Catalytic properties and allosteric regulation of the pure enzyme system (PMID 10644700).
  - ATP + Reduced thioredoxin => Oxidized thioredoxin + H2O + dATP; activated by dGTP; inhibited by dATP
  values for wildtype class III, pH 8.0, 22.0 °C: Km(dGTP) 3e-06 M
Lactococcus lactis subsp. cremoris: ribonucleoside-triphosphate reductase (EC 1.17.4.2), nrdD (Q9ZAX6), Q9ZAX5, nrdD (Q9ZAX6). Source: The anaerobic (class III) ribonucleotide reductase from Lactococcus lactis. Catalytic properties and allosteric regulation of the pure enzyme system (PMID 10644700).
  - ATP + Reduced thioredoxin => H2O + dATP + Oxidized thioredoxin; activated by dGTP; rate law Michaelis-Menten; recombinant; pH 8, 22 °C; Km(dGTP) 3e-06 M, concentration(ATP) 0.0008 M